A compound

## Properties
Formula: C26H31ClN2
Exact mass: 406.2176
Mol weight: 406.99

## Reactions
Dimethylallyl diphosphate + Hapalindole G <=> this compound + Diphosphate (R13303, EC 2.5.1.159)

This compound is Ambiguine A.
KEGG compound C22903
Also called: (6aS,8R,9R,10R,10aS)-8-Chloro-10-isocyano-6,6,9-trimethyl-1-(2-methylbut-3-en-2-yl)-9-vinyl-2,6,6a,7,8,9,10,10a-octahydronaphtho[1,2,3-cd]indole

## Cross-references
PubChem: 497620254
